rhamnulose-1-phosphate aldolase
Rhea reaction RHEA:19689

Enzyme classification: EC 4.1.2.19, rhamnulose-1-phosphate aldolase
Equation: L-rhamnulose 1-phosphate = (S)-lactaldehyde + dihydroxyacetone phosphate
Left side:
- L-rhamnulose 1-phosphate [L-rhamnulose 1-phosphate(2−)]: CHEBI:58313; formula C6H11O8P, charge -2; SMILES C[C@H](O)[C@H](O)[C@@H](O)C(=O)COP(=O)([O-])[O-]
Right side:
- (S)-lactaldehyde: CHEBI:18041; formula C3H6O2, charge 0; SMILES C[C@H](O)C=O
- dihydroxyacetone phosphate [glycerone phosphate(2−)]: CHEBI:57642; formula C3H5O6P, charge -2; SMILES O=C(CO)COP(=O)([O-])[O-]
Reaction SMILES (left to right): C[C@H](O)[C@H](O)[C@@H](O)C(=O)COP(=O)([O-])[O-]>>[H]C(=O)[C@H](C)O.O=C(CO)COP(=O)([O-])[O-]
Status: approved, chemically balanced.
Gene Ontology function: GO:0008994 rhamnulose-1-phosphate aldolase activity
Cross-references: KEGG R02263; EcoCyc RHAMNULPALDOL-RXN; MetaCyc RHAMNULPALDOL-RXN

Enzymes curated in Swiss-Prot (66 proteins, 66 organisms):
- Escherichia coli (strain K12): rhaD, Rhamnulose-1-phosphate aldolase (P32169; experimental; PMID:12962479)
- Bacteroides thetaiotaomicron (strain ATCC 29148 / DSM 2079 / JCM 5827 / CCUG 10774 / NCTC 10582 / VPI-5482 / E50): rhaD, Rhamnulose-1-phosphate aldolase (Q8A1A0; by sequence model)
- Citrobacter koseri (strain ATCC BAA-895 / CDC 4225-83 / SGSC4696): rhaD, Rhamnulose-1-phosphate aldolase (A8AL31; by sequence model)
- Cronobacter sakazakii (strain ATCC BAA-894) (Enterobacter sakazakii): rhaD, Rhamnulose-1-phosphate aldolase (A7ML62; by sequence model)
- Enterobacter sp. (strain 638): rhaD, Rhamnulose-1-phosphate aldolase (A4WG94; by sequence model)
- Enterococcus faecalis (strain ATCC 700802 / V583): rhaD, Rhamnulose-1-phosphate aldolase (Q838L1; by sequence model)
- Escherichia coli (strain 55989 / EAEC): rhaD, Rhamnulose-1-phosphate aldolase (B7L9F8; by sequence model)
- Escherichia coli (strain ATCC 8739 / DSM 1576 / NBRC 3972 / NCIMB 8545 / WDCM 00012 / Crooks): rhaD, Rhamnulose-1-phosphate aldolase (B1IVH6; by sequence model)
- Escherichia coli (strain K12 / DH10B): rhaD, Rhamnulose-1-phosphate aldolase (B1XB69; by sequence model)
- Escherichia coli (strain K12 / MC4100 / BW2952): rhaD, Rhamnulose-1-phosphate aldolase (C5A070; by sequence model)
- Escherichia coli (strain SE11): rhaD, Rhamnulose-1-phosphate aldolase (B6I4P4; by sequence model)
- Escherichia coli (strain SMS-3-5 / SECEC): rhaD, Rhamnulose-1-phosphate aldolase (B1LMU2; by sequence model)
- Escherichia coli O127:H6 (strain E2348/69 / EPEC): rhaD, Rhamnulose-1-phosphate aldolase (B7UNM3; by sequence model)
- Escherichia coli O139:H28 (strain E24377A / ETEC): rhaD, Rhamnulose-1-phosphate aldolase (A7ZUB3; by sequence model)
- Escherichia coli O157:H7: rhaD, Rhamnulose-1-phosphate aldolase (Q8X8A1; by sequence model)
- Escherichia coli O157:H7 (strain EC4115 / EHEC): rhaD, Rhamnulose-1-phosphate aldolase (B5YZ39; by sequence model)
- Escherichia coli O17:K52:H18 (strain UMN026 / ExPEC): rhaD, Rhamnulose-1-phosphate aldolase (B7NFK0; by sequence model)
- Escherichia coli O1:K1 / APEC: rhaD, Rhamnulose-1-phosphate aldolase (A1AI79; by sequence model)
- Escherichia coli O45:K1 (strain S88 / ExPEC): rhaD, Rhamnulose-1-phosphate aldolase (B7MI34; by sequence model)
- Escherichia coli O6:H1 (strain CFT073 / ATCC 700928 / UPEC): rhaD, Rhamnulose-1-phosphate aldolase (Q8FBE1; by sequence model)
- Escherichia coli O6:K15:H31 (strain 536 / UPEC): rhaD, Rhamnulose-1-phosphate aldolase (Q0TAG1; by sequence model)
- Escherichia coli O7:K1 (strain IAI39 / ExPEC): rhaD, Rhamnulose-1-phosphate aldolase (B7NUA6; by sequence model)
- Escherichia coli O8 (strain IAI1): rhaD, Rhamnulose-1-phosphate aldolase (B7M6V4; by sequence model)
- Escherichia coli O81 (strain ED1a): rhaD, Rhamnulose-1-phosphate aldolase (B7N2P3; by sequence model)
- Escherichia coli O9:H4 (strain HS): rhaD, Rhamnulose-1-phosphate aldolase (A8A705; by sequence model)
- Escherichia fergusonii (strain ATCC 35469 / DSM 13698 / CCUG 18766 / IAM 14443 / JCM 21226 / LMG 7866 / NBRC 102419 / NCTC 12128 / CDC 0568-73): rhaD, Rhamnulose-1-phosphate aldolase (B7LVE1; by sequence model)
- Klebsiella pneumoniae subsp. pneumoniae (strain ATCC 700721 / MGH 78578): rhaD, Rhamnulose-1-phosphate aldolase (A6TGA6; by sequence model)
- Klebsiella variicola (strain 342) (Klebsiella pneumoniae): rhaD, Rhamnulose-1-phosphate aldolase (B5XZ54; by sequence model)
- Lactiplantibacillus plantarum (strain ATCC BAA-793 / NCIMB 8826 / WCFS1) (Lactobacillus plantarum): rhaD, Rhamnulose-1-phosphate aldolase (Q88S52; by sequence model)
- Listeria innocua serovar 6a (strain ATCC BAA-680 / CLIP 11262): rhaD, Rhamnulose-1-phosphate aldolase (Q926R2; by sequence model)
- Listeria monocytogenes serotype 4a (strain HCC23): rhaD, Rhamnulose-1-phosphate aldolase (B8DCW3; by sequence model)
- Listeria monocytogenes serotype 4b (strain CLIP80459): rhaD, Rhamnulose-1-phosphate aldolase (C1L0I0; by sequence model)
- Listeria monocytogenes serotype 4b (strain F2365): rhaD, Rhamnulose-1-phosphate aldolase (Q71VR5; by sequence model)
- Listeria monocytogenes serovar 1/2a (strain ATCC BAA-679 / EGD-e): rhaD, Rhamnulose-1-phosphate aldolase (Q8Y3I8; by sequence model)
- Listeria welshimeri serovar 6b (strain ATCC 35897 / DSM 20650 / CCUG 15529 / CIP 8149 / NCTC 11857 / SLCC 5334 / V8): rhaD, Rhamnulose-1-phosphate aldolase (A0AFI3; by sequence model)
- Mannheimia succiniciproducens (strain KCTC 0769BP / MBEL55E): rhaD, Rhamnulose-1-phosphate aldolase (Q65Q26; by sequence model)
- Oceanobacillus iheyensis (strain DSM 14371 / CIP 107618 / JCM 11309 / KCTC 3954 / HTE831): rhaD, Rhamnulose-1-phosphate aldolase (Q8ESW9; by sequence model)
- Pectobacterium atrosepticum (strain SCRI 1043 / ATCC BAA-672) (Erwinia carotovora subsp. atroseptica): rhaD, Rhamnulose-1-phosphate aldolase (Q6DA25; by sequence model)
- Pectobacterium carotovorum subsp. carotovorum (strain PC1): rhaD, Rhamnulose-1-phosphate aldolase (C6DJR1; by sequence model)
- Salmonella agona (strain SL483): rhaD, Rhamnulose-1-phosphate aldolase (B5F0M6; by sequence model)
- Salmonella choleraesuis (strain SC-B67): rhaD, Rhamnulose-1-phosphate aldolase (Q57HH1; by sequence model)
- Salmonella dublin (strain CT_02021853): rhaD, Rhamnulose-1-phosphate aldolase (B5FP38; by sequence model)
- Salmonella enteritidis PT4 (strain P125109): rhaD, Rhamnulose-1-phosphate aldolase (B5QWY1; by sequence model)
- Salmonella gallinarum (strain 287/91 / NCTC 13346): rhaD, Rhamnulose-1-phosphate aldolase (B5RFC6; by sequence model)
- Salmonella heidelberg (strain SL476): rhaD, Rhamnulose-1-phosphate aldolase (B4TBY0; by sequence model)
- Salmonella newport (strain SL254): rhaD, Rhamnulose-1-phosphate aldolase (B4SZZ0; by sequence model)
- Salmonella paratyphi A (strain AKU_12601): rhaD, Rhamnulose-1-phosphate aldolase (B5BJG5; by sequence model)
- Salmonella paratyphi A (strain ATCC 9150 / SARB42): rhaD, Rhamnulose-1-phosphate aldolase (Q5PKG5; by sequence model)
- Salmonella paratyphi B (strain ATCC BAA-1250 / SPB7): rhaD, Rhamnulose-1-phosphate aldolase (A9MZC4; by sequence model)
- Salmonella paratyphi C (strain RKS4594): rhaD, Rhamnulose-1-phosphate aldolase (C0Q3L1; by sequence model)
- Salmonella schwarzengrund (strain CVM19633): rhaD, Rhamnulose-1-phosphate aldolase (B4TPQ6; by sequence model)
- Salmonella typhi: rhaD, Putative rhamnulose-1-phosphate aldolase (P69737; by sequence model)
- Salmonella typhimurium (strain LT2 / SGSC1412 / ATCC 700720): rhaD, Rhamnulose-1-phosphate aldolase (Q8ZKS1; by sequence model)
- Shigella boydii serotype 4 (strain Sb227): rhaD, Rhamnulose-1-phosphate aldolase (Q31U87; by sequence model)
- Shigella dysenteriae serotype 1 (strain Sd197): rhaD, Rhamnulose-1-phosphate aldolase (Q32A68; by sequence model)
- Shigella flexneri: rhaD, Rhamnulose-1-phosphate aldolase (Q83PE1; by sequence model)
- Shigella sonnei (strain Ss046): rhaD, Rhamnulose-1-phosphate aldolase (Q3YV74; by sequence model)
- Yersinia pestis: rhaD, Rhamnulose-1-phosphate aldolase (Q8ZJ03; by sequence model)
- Yersinia pestis (strain Pestoides F): rhaD, Rhamnulose-1-phosphate aldolase (A4TRT2; by sequence model)
- Yersinia pestis bv. Antiqua (strain Angola): rhaD, Rhamnulose-1-phosphate aldolase (A9QYS3; by sequence model)
- Yersinia pestis bv. Antiqua (strain Antiqua): rhaD, Rhamnulose-1-phosphate aldolase (Q1C0V7; by sequence model)
- Yersinia pestis bv. Antiqua (strain Nepal516): rhaD, Rhamnulose-1-phosphate aldolase (Q1CEB1; by sequence model)
- Yersinia pseudotuberculosis serotype I (strain IP32953): rhaD, Rhamnulose-1-phosphate aldolase (Q66FF5; by sequence model)
- Yersinia pseudotuberculosis serotype IB (strain PB1/+): rhaD, Rhamnulose-1-phosphate aldolase (B2K1W0; by sequence model)
- Yersinia pseudotuberculosis serotype O:1b (strain IP 31758): rhaD, Rhamnulose-1-phosphate aldolase (A7FN83; by sequence model)
- Yersinia pseudotuberculosis serotype O:3 (strain YPIII): rhaD, Rhamnulose-1-phosphate aldolase (B1JND0; by sequence model)

Literature: PMID:18085797, PMID:12962479
